EC 4.4.1.4: alliin lyase (BRENDA) (part 2 of 3)
Reaction: an S-alkyl-L-cysteine S-oxide = an alkyl sulfenate + 2-aminoacrylate

Yamazaki, M.; Sugiyama, M.; Saito, K. Intercellular localization of cysteine synthase and alliinase in bundle sheaths of Allium plants (2002), Plant Biotechnol., 19, 7-10.
Organisms: Allium cepa, Allium sativum, Allium tuberosum
Source tissue: bundle sheath cell (exclusively localized in) [Allium cepa, Allium sativum, Allium tuberosum]
Names used: alliin-lyase [Allium cepa, Allium sativum, Allium tuberosum]

Lancaster, J.E.; Shaw, M.L.; Joyce, M.D.; McCallum, J.A.; McManus, M.T. A novel alliinase from onion roots. Biochemical characterization and cDNA cloning (2000), Plant Physiol., 122, 1269-1279.
Organisms: Allium cepa, Leucocoryne angustipetala, Leucocoryne coquimbensis, Leucocoryne odorata, Leucocoryne purpurea
Substrates and products: (+)-S-propyl-L-cysteine sulfoxide -> propane-1-sulfenic acid + pyruvate + NH3 [Allium cepa, Leucocoryne angustipetala, Leucocoryne purpurea, Leucocoryne coquimbensis, Leucocoryne odorata]; cystine -> ? [Allium cepa]; S-allyl-L-Cys sulfoxide + H2O -> 2-propenesulfenic acid + pyruvate + NH3 [Allium cepa]; S-ethyl-L-Cys sulfoxide + H2O -> ethanesulfenic acid + pyruvate + NH3 [Allium cepa]; S-methyl-L-Cys sulfoxide -> methanesulfenic acid + pyruvate + NH3 [Allium cepa]; S-propenyl-L-Cys sulfoxide -> ? [Allium cepa]; S-propyl-L-Cys sulfoxide -> propanesulfenic acid + pyruvate + NH4+ [Allium cepa]
KM: 2.2 mM for cystine (alliinase I) [Allium cepa]; 2.6 mM for S-propenyl-L-Cys sulfoxide (alliinase I) [Allium cepa]; 3 mM for S-propenyl-L-Cys sulfoxide (alliinase II) [Allium cepa]; 9.7 mM for cystine (alliinase II) [Allium cepa]; 16.3 mM for S-propyl-L-Cys sulfoxide (alliinase II) [Allium cepa]; 18.3 mM for S-allyl-L-Cys sulfoxide (alliinase I) [Allium cepa]; 22 mM for S-propyl-L-Cys sulfoxide (alliinase I) [Allium cepa]; 24.1 mM for S-allyl-L-Cys sulfoxide (alliinase II) [Allium cepa]; 45.7 mM for S-ethyl-L-Cys sulfoxide (alliinase I) [Allium cepa]; 47 mM for S-methyl-L-Cys sulfoxide (alliinase I) [Allium cepa]; 68.4 mM for S-ethyl-L-Cys sulfoxide (alliinase II) [Allium cepa]; 96.6 mM for S-methyl-L-Cys sulfoxide (alliinase II) [Allium cepa]
Specific activity: 119.7 µmol/min/mg [Allium cepa]
Source tissue: bulb [Leucocoryne angustipetala, Leucocoryne purpurea]; bulb (only in) [Leucocoryne odorata]; leaf [Leucocoryne angustipetala, Leucocoryne purpurea]; leaf (only in) [Allium cepa, Leucocoryne coquimbensis]; root [Allium cepa]; scape [Leucocoryne angustipetala, Leucocoryne purpurea]
Post-translational modification: glycoprotein (alliinase I and alliinase II differ in glycosylation. Both contain xylose/fucose containing complex-type N-linked glycans, and alliinase II also contains terminal mannose structures) [Allium cepa]
Subunits: monomer (1 * 52700, alliinase I, SDS-PAGE) [Allium cepa]; monomer (1 * 57500, alliinase II, SDS-PAGE) [Allium cepa]
Molecular weight: 51000 Da (alliinase I, gel filtration) [Allium cepa]; 52700 Da (1 * 52700, alliinase I, SDS-PAGE) [Allium cepa]; 57500 Da (alliinase II, gel filtration) [Allium cepa]
pI: 4.6-4.7 (alliinase I, isoelectric focusing) [Allium cepa]; 6.9 (alliinase II, isoelectric focusing) [Allium cepa]
Names used: alliinase I [Allium cepa]; alliinase II [Allium cepa]

Do, G.S.; Suzuki, G.; Mukai, Y. Genomic organization of a novel root alliinase gene, ALL1, in onion (2004), Gene, 325, 17-24.
Organisms: Allium cepa
Source tissue: root (observation of the reverse transcriptase polymerase chain reaction product)
pI: 9.47 (calculated)
Names used: ALL1; alliinase

Fry, F.H.; Okarter, N.; Baynton-Smith, C.; Kershaw, M.J.; Talbot, N.J.; Jacob, C. Use of a substrate/alliinase combination to generate antifungal activity in situ (2005), J. Agric. Food Chem., 53, 574-580.
Organisms: Allium ursinum
Substrates and products: alliin + H2O -> allicin + pyruvate + NH3; S-ethyl-cysteine sulfoxide -> diethyldisulfide-S-monoxide + pyruvate + NH4+; S-methyl-cysteine sulfoxide -> dimethyldisulfide-S-monoxide + pyruvate + NH4+; S-propyl-cysteine sulfoxide -> dipropyldisulfide-S-monoxide + pyruvate + NH4+
Application: pharmacology (a triggered antimicrobial system based on different sulfoxide substrates and alliinase might be superior to the application of conventional fungicides or allicin itself)
Names used: alliinase

Kao, S.H.; Hsu, C.H.; Su, S.N.; Hor, W.T.; Chang T.W.H.; Chow, L.P. Identification and immunologic characterization of an allergen, alliin lyase, from garlic (Allium sativum) (2004), J. Allergy Clin. Immunol., 113, 161-168.
Organisms: Allium ampeloprasum, Allium cepa, Allium cepa var. aggregatum, Allium sativum
Application: medicine (major allergen of garlic) [Allium ampeloprasum, Allium cepa, Allium sativum, Allium cepa var. aggregatum]

Miron, T.; SivaRaman, H.; Rabinkov, A.; Mirelman, D.; Wilchek, M. A method for continuous production of allicin using immobilized alliinase (2006), Anal. Biochem., 351, 152-154.
Organisms: Allium sativum
Substrates and products: S-allyl-L-cysteine sulfoxide + H2O -> 2-propene-thioic acid + pyruvate + NH4+ + H+
pH optimum: 6.5 (optimal for soluble and entrapped alliinase activity)
Temperature optimum: 70 °C
Names used: alliin lyase; cysteine sulfoxide lyase

Imai, S.; Akita, K.; Tomotake, M.; Sawada, H. Model studies on precursor system generating blue pigment in onion and garlic (2006), J. Agric. Food Chem., 54, 848-852.
Organisms: Allium cepa, Allium sativum
Substrates and products: S-allyl-L-cysteine sulfoxide + H2O -> 2-propene-thioic acid + pyruvate + NH4+ + H+ [Allium cepa, Allium sativum]; trans-(+)-S-(1-propenyl)-L-cysteine sulfoxide -> ? [Allium cepa, Allium sativum]
pH optimum: 6.5 [Allium cepa, Allium sativum]
Names used: alliinase [Allium cepa, Allium sativum]

Shimon, L.J.; Rabinkov, A.; Shin, I.; Miron, T.; Mirelman, D.; Wilchek, M.; Frolow, F. Two structures of alliinase from Alliium sativum L.: apo form and ternary complex with aminoacrylate reaction intermediate covalently bound to the PLP cofactor (2007), J. Mol. Biol., 366, 611-625.
Organisms: Allium sativum
Substrates and products: S-allyl-L-cysteine sulfoxide + H2O -> 2-propene-thioic acid + pyruvate + NH4+ + H+
Cofactors: pyridoxal 5'-phosphate
Localisation: vacuole
Subunits: homodimer (two equal subunits of 448 amino acid residues)
Molecular weight: 103000 Da
pH optimum: 6.5
pI: between 6.0 and 7.0
Crystal structure: apo-enzyme crystallized in tetragonal form; enzyme crystallized in the presence of S-allyl-L-cysteine, forming dendrite-like monoclinic crystals
Names used: alliin lyase; alliinase; C-S-lyase; cys sulfoxide lyase

Keusgen, M. Unusual cystine lyase activity of the enzyme alliinase: direct formation of polysulphides (2008), Planta Med., 74, 73-79.
Organisms: Allium sativum
Substrates and products: L-cystine -> pyruvate + NH4+ + S2- + L-cysteine (cystine lyase activity of the enzyme alliinase); S-(+)-allyl-L-cysteine sulfoxide + H2O -> allyl 2-propenethiosulphinate
KM: 1.94 mM for L-cystine (homogenous alliinase prepared from fresh garlic cloves); 2.65 mM for L-cystine (preparation obtained from garlic powder, activity calculated from the amount of enzymatically formed pyruvate)
Source tissue: clove
pH optimum: 7.5
Temperature optimum: 44 °C
Names used: alliinase

Zhang, H.; Chen, Z.; Yang, G.; Wang, W.; Li, X.; Li, R.; Wu, Y. Microwave pretreatment and gas chromatography-mass spectrometry determination of herbicide residues in onion (2008), Food Chem., 108, 322-328.
Organisms: Allium cepa
Natural substrates and products: 3,4-diethyl-1,2,5-trithiane is produced by the action of alliinase in crushed onion
Inhibitors (-): microwave inactivation of the enzyme alliinase
Temperature optimum: 30 °C
Temperature range: 60 °C (no activity at 0°C, highly reduced activity at 60°C, maximal activity at 30°C)
Application: analysis (microwave inactivation of the enzyme alliinase, to eliminate the interference from alliinase sulfo products, is used for a rapid detection method for determination of herbicides in onions, overview)
Names used: allinase

Mendez Lagunas, L.L.; Castaigne, F. Effect of temperature cycling on allinase activity in garlic (2008), Food Chem., 111, 56-60.
Organisms: Allium sativum
Natural substrates and products: allinase catalyzes the conversion of alliin to allicin, the principal component of potential medicinal value in garlic
Substrates and products: alliin + H2O -> allicin + pyruvate + NH3
Cofactors: pyridoxal 5'-phosphate (dependent on)
Thermal stability: 40-60 °C (the enzyme is thermolabile und shows loss of activity during the preserving drying process, sugars present in the garlic and the high molecular mass of the enzyme were responsible for protection against degradation at high drying temperatures of 40-60°C. The 40-60°C drying cyclic with the 4times 20-min sequences preserves 91% of the enzyme activity, compared to 90% and 74% for constant temperatures of 40°C and 60°C, respectively, degradation mechanism, inactivation at 60°C, overview)
Names used: allinase

Weiner, L.; Shin, I.; Shimon, L.J.; Miron, T.; Wilchek, M.; Mirelman, D.; Frolow, F.; Rabinkov, A. Thiol-disulfide organization in alliin lyase (alliinase) from garlic (Allium sativum) (2009), Protein Sci., 18, 196-205.
Organisms: Allium sativum
Protein: Q41233
Natural substrates and products: alliinase catalyzes the synthesis of the chemically and therapeutically active compound allicin, i.e. diallyl thiosulfinate
Substrates and products: the disulfide bridge between Cys368 and Cys376, located near the C-terminal, plays an important role in maintaining both the rigidity of the catalytic domain and the substrate-cofactor relative orientation, but alliinase activity does not require free SH groups
Cofactors: pyridoxal 5'-phosphate (dependent on)
Specific activity: activities of native enzyme and S-biotinylated alliinase
Localisation: the enzyme alliinase resides in microcompartments separated by thin membranes, and is thus physically kept apart from its substrate alliin
Post-translational modification: glycoprotein
Subunits: dimer (homodimer); there are 10 cysteine residues per alliinase monomer, eight of which form four disulfide bridges and two are free thiols. Cys368 and Cys376 form a SAS bridge located near the C-terminal and plays an important role in maintaining both the rigidity of the catalytic domain and the substrate-cofactor relative orientation
pH optimum: 6.5 (assay at)
Temperature optimum: 23 °C (assay at)
Cloning: sequence comparison
Names used: alliinase; C-S lyase; cys sulfoxide lyase; the enzyme belongs to the fold-type I family of pyridoxal-5'-phosphate-dependent enzymes

Zhou, J. Immobilization of alliinase and its application: Flow-injection enzymatic analysis for alliin (2009), Afr. J. Biotechnol., 8, 1337-1342.
Organisms: Allium sativum
Natural substrates and products: 2 S-allyl-L-Cys sulfoxide + H2O -> allicin + 2 pyruvate + 2 NH3
Cofactors: pyridoxal 5'-phosphate
Source tissue: clove
pH optimum: 7 (immobilized alliinase, the optimum pH shifts from 6.0 to 7.0 by the immobilization)
pH range: 3-7 (immobilized alliinase)
Temperature optimum: 35 °C (immobilized alliinase, the temperature optimum shifts from 30°C to 35°C)
Temperature range: 20-50 °C (immobilized alliinase)
Stability: alliinase is stabilized with 10% glycerol, 0.17 M NaCl and 25 mM pyridoxal-5-phosphate dissolved in phosphate buffer (pH 6.5, 20 mM)
Application: analysis (Flow-injection enzymatic analytical system for determination of alliin based on the immobilized alliinase and an ammonia gas electrode provids linearity in the 1 × 10-5 to 1 × 10-3 mol/l alliin concentration range and exhibited good repeatability and operational stability)
Names used: alliinase

Appel, E.; Vallon-Eberhard, A.; Rabinkov, A.; Brenner, O.; Shin, I.; Sasson, K.; Shadkchan, Y.; Osherov, N.; Jung, S.; Mirelman, D. Therapy of murine pulmonary aspergillosis with antibody-alliinase conjugates and alliin (2010), Antimicrob. Agents Chemother., 54, 898-906.
Organisms: Allium sativum
Natural substrates and products: 2 S-allyl-Cys sulfoxide + H2O -> allicin + 2 pyruvate + 2 NH3
Substrates and products: 2 S-allyl-L-Cys sulfoxide + H2O -> allicin + 2 pyruvate + 2 NH3
Source tissue: clove
Application: drug development (a monoclonal antibody (MAb) against Aspergillus fumigatus is produced and chemically ligated to the enzyme alliinase. The purified antibody-alliinase conjugate binds to conidia and hyphae of Aspergillus fumigatus at nanomolar concentrations. In the presence of alliin, the conjugate produces cytotoxic allicin molecules, which kills the fungus)
Names used: alliinase

Zhou, J.; Wang, J. Immobilization of alliinase with a water soluble-insoluble reversible N-succinyl-chitosan for allicin production (2009), Enzyme Microb. Technol., 45, 299-304.
Organisms: Allium sativum
Natural substrates and products: 2 alliin + H2O -> allicin + 2 pyruvate + 2 NH3
Substrates and products: 2 alliin + H2O -> allicin + 2 pyruvate + 2 NH3 (higher affinity of immobilized enzyme toward its substrate)
Cofactors: pyridoxal 5'-phosphate
Source tissue: clove
pH optimum: 6 (free alliinase, 25°C); 7 (immobilized alliinase on N-succinyl-chitosan with glutaraldehyde, shifting on the optimum pH of the immobilized alliinase, 25°C)
pH range: 3-9
Temperature optimum: 30 °C (free alliinase); 40 °C (immobilized alliinase on N-succinyl-chitosan, shifting on the optimum temperature of the immobilized alliinase)
Temperature range: 20-50 °C
Thermal stability: 20-45 °C (thermostability of the immobilized enzyme is better than that of the free enzyme, especially at high temperature. The free enzyme retains only 5.8% of its original activity following heat treatment at 45°C for 3 h, whereas the immobilized enzyme retains 40% of its original activity)
Stability: alliinase is stabilized with 10% glycerol, 0.17 M NaCl and 25 mM pyridoxal-5-phosphate dissolved in phosphate buffer (pH 6.5, 20 mM), the N-succinyl-chitosan immobilized alliinase retains 85% of its initial activity even after being recycled 5times
Application: synthesis (immobilized alliinase in reversibly soluble N-succinyl-chitosan is suitable to catalyze the conversion of alliin to allicin, as active ingredient of pharmaceutical compositions and food additive)

Kusterer, J.; Keusgen, M. Cysteine sulfoxides and volatile sulfur compounds from Allium tripedale (2010), J. Agric. Food Chem., 58, 1129-1137.
Organisms: Allium tripedale, Allium tripedale Trautv.
Protein: Trautv. [Allium tripedale, Allium tripedale Trautv.]
Natural substrates and products: butiin -> butane-1-sulfenic acid + pyruvate + NH3 [Allium tripedale, Allium tripedale Trautv.]; methiin + H2O -> methanesulfenic acid + pyruvate + NH3 [Allium tripedale, Allium tripedale Trautv.]; S-(1-butenyl)-L-cysteine sulfoxide -> ? (primary products resulting from the alliinase reaction of homoisoalliin seem to be highly unstable and are rapidly converted) [Allium tripedale, Allium tripedale Trautv.]
Names used: allinase [Allium tripedale]

Kusterer, J.; Vogt, A.; Keusgen, M. Isolation and identification of a new cysteine sulfoxide and volatile sulfur compounds from Allium subgenus Melanocrommyum (2010), J. Agric. Food Chem., 58, 520-526.
Organisms: Allium stipitatum
Natural substrates and products: L-(+)-S-(2-pyridyl)-cysteine sulfoxide + H2O -> ? (the amount of this cysteine sulfoxide, related to the fresh weight of bulbs, is between 0.13 and 0.44%); methiin + H2O -> ?
Names used: alliinase

Luo, D.; Guo, J.; Wang, F.; Jin, Z.; Cheng, X.; Zhu, J.; Peng, C.; Zhang, C. Anti-fungal efficacy of polybutylcyanoacrylate nanoparticles of allicin and comparison with pure allicin (2009), J. Biomat. Sci. Polym. Ed., 20, 21-31.
Organisms: Allium sativum
Substrates and products: alliin -> allylsulfenic acid + pyruvate + NH3 (product: pure allicin has significantly stronger in vitro inhibitory effect on the growth of six tested fungi (Candida albicans, Cryputococcus neoformans, Trichophyton rubum, Microsporum gypseum, Microsporum canis and Epidermophyton floccosum) than alliin and alliinase)
Application: drug development (Pure allicin is prepared by reacting synthetic alliin with a stabilized process of the garlic enzyme alliinase. A novel drug vector, polybutylcyanoacrylate (PBCA) nanoparticles has been developed by emulsion polymerization method and wrapps the pure allicin into it. Minimal inhibitory fungal concentration (MIC) and minimal fungicidal concentration (MFC) of pure allicin and PBCA-allicin NPs against six fungus strains (Candida albicans, Cryputococcus neoformans, Trichophyton rubum, Microsporum gypseum, Microsporum canis and Epidermophyton floccosum) in vitro are used to evaluate their anti-fungal efficacy)
Names used: alliinase

Musah, R.A.; He, Q.; Kubec, R. Discovery and characterization of a novel lachrymatory factor synthase in Petiveria alliacea and its influence on alliinase-mediated formation of biologically active organosulfur compounds (2009), Plant Physiol., 151, 1294-1303.
Organisms: Petiveria alliacea
Natural substrates and products: S-(2-hydroxyethyl)-L-cysteine sulfoxide -> ? + pyruvate + NH3; S-benzyl-L-cysteine sulfoxide -> phenylmethanesulfenic acid + pyruvate + NH3
Function: metabolism (lachrymatory factor synthase and alliinase function in tandem, with the alliinase furnishing the sulfenic acid substrate on which the lachrymatory factor synthase acts. The lachrymatory factor synthase modulates the formation of biologically active thiosulfinates that are downstream of the alliinase in a manner dependent upon the relative concentrations of the lachrymatory factor synthase and the alliinase. These observations suggest that manipulation of lachrymatory factor synthase-to-alliinase ratios in plants displaying this system may provide a means by which to rationally modify organosulfur small molecule profiles to obtain desired flavor and/or odor signatures, or increase the presence of desirable biologically active small molecules)
Source tissue: root
pI: 4.78 (chromatofocusing)
Application: biotechnology (lachrymatory factor synthase and alliinase function in tandem, with the alliinase furnishing the sulfenic acid substrate on which the lachrymatory factor synthase acts. The lachrymatory factor synthase modulates the formation of biologically active thiosulfinates that are downstream of the alliinase in a manner dependent upon the relative concentrations of the lachrymatory factor synthase and the alliinase. These observations suggest that manipulation of lachrymatory factor synthase-to-alliinase ratios in plants displaying this system may provide a means by which to rationally modify organosulfur small molecule profiles to obtain desired flavor and/or odor signatures, or increase the presence of desirable biologically active small molecules)
Names used: alliinase

Musah, R.A.; He, Q.; Kubec, R.; Jadhav, A. Studies of a novel cysteine sulfoxide lyase from Petiveria alliacea: the first heteromeric alliinase (2009), Plant Physiol., 151, 1304-1316.
Organisms: Petiveria alliacea
Natural substrates and products: 2-hydroxyethiin -> (2-hydroxyethyl)sulfanol + pyruvate + NH4+ (product: The sulfenic acid condenses with loss of water to form thiosulfinates. The alpha-aminoacrylic acid formed initially subsequently breaks down into pyruvate and ammonia); petiveriin -> benzylsulfanol + pyruvate + NH4+ (product: The sulfenic acid condenses with loss of water to form petivericin. The alpha-aminoacrylic acid formed initially subsequently breaks down into pyruvate and ammonia)
Substrates and products: (2R)-2-amino-3-(1-phenylethylsulfinyl)propanoic acid -> (1-phenylethyl)sulfanol + pyruvate + NH4+ (product: The sulfenic acid condenses with loss of water to form thiosulfinates. The alpha-aminoacrylic acid formed initially subsequently breaks down into pyruvate and ammonia); (2R)-2-amino-3-(2-methylbenzylsulfinyl)propanoic acid -> (2-methylbenzyl)sulfanol + pyruvate + NH4+ (product: The sulfenic acid condenses with loss of water to form thiosulfinates. The alpha-aminoacrylic acid formed initially subsequently breaks down into pyruvate and ammonia); (2R)-2-amino-3-(4-chlorobenzylsulfinyl)propanoic acid -> (4-chlorobenzyl)sulfanol + pyruvate + NH4+ (product: The sulfenic acid condenses with loss of water to form thiosulfinates. The alpha-aminoacrylic acid formed initially subsequently breaks down into pyruvate and ammonia); (2R)-2-amino-3-(4-methylbenzylsulfinyl)propanoic acid -> (4-methylbenzyl)sulfanol + pyruvate + NH4+ (product: The sulfenic acid condenses with loss of water to form thiosulfinates. The alpha-aminoacrylic acid formed initially subsequently breaks down into pyruvate and ammonia); (2R)-2-amino-3-(ethylsulfinyl)propanoic acid -> (2R)-2-amino-3-(ethylsulfinyl)propanoic acid + pyruvate + NH4+ (product: The sulfenic acid condenses with loss of water to form thiosulfinates. The alpha-aminoacrylic acid formed initially subsequently breaks down into pyruvate and ammonia); (2R)-2-amino-3-(phenethylsulfinyl)propanoic acid -> phenethylsulfanol + pyruvate + NH4+ (product: The sulfenic acid condenses with loss of water to form thiosulfinates. The alpha-aminoacrylic acid formed initially subsequently breaks down into pyruvate and ammonia); (2R)-2-amino-3-(phenylsulfinyl)propanoic acid -> phenylsulfanol + pyruvate + NH4+ (product: The sulfenic acid condenses with loss of water to form thiosulfinates. The alpha-aminoacrylic acid formed initially subsequently breaks down into pyruvate and ammonia); alliin -> 2-propene-thioic acid + pyruvate + NH4+ (i.e. (2R)-3-(allylsulfinyl)-2-aminopropanoic acid; product: The sulfenic acid condenses with loss of water to form thiosulfinates. The alpha-aminoacrylic acid formed initially subsequently breaks down into pyruvate and ammonia); isoalliin -> ? + pyruvate + NH4+ (product: The sulfenic acid condenses with loss of water to form thiosulfinates. The alpha-aminoacrylic acid formed initially subsequently breaks down into pyruvate and ammonia); methiin + H2O -> methanesulfenic acid + pyruvate + NH3 (product: The sulfenic acid condenses with loss of water to form thiosulfinates. The alpha-aminoacrylic acid formed initially subsequently breaks down into pyruvate and ammonia); propiin -> propylsulfanol + pyruvate + NH4+ (product: The sulfenic acid condenses with loss of water to form thiosulfinates. The alpha-aminoacrylic acid formed initially subsequently breaks down into pyruvate and ammonia)
Inhibitors (-): hydroxylamine (complete loss of enzyme activity)
KM: Km and Vmax vary as a function of substrate structure, with the most preferred substrates being the naturally occurring Petiveria alliacea compounds S-benzyl-L-cysteine sulfoxide and S-2-hydroxyethyl-L-cysteine sulfoxide; 0.23 mM for (2R)-2-amino-3-(phenethylsulfinyl)propanoic acid (pH 8.0, 22°C); 0.25 mM for propiin (pH 8.0, 22°C); 0.33 mM for (2R)-2-amino-3-(ethylsulfinyl)propanoic acid (pH 8.0, 22°C); 0.39 mM for petiveriin (pH 8.0, 22°C); 0.5 mM for 2-hydroxyethiin (pH 8.0, 22°C); 0.72 mM for (2R)-2-amino-3-(4-methylbenzylsulfinyl)propanoic acid (pH 8.0, 22°C); 1.96 mM for (2R)-2-amino-3-(phenylsulfinyl)propanoic acid (pH 8.0, 22°C); 2.11 mM for (2R)-2-amino-3-(4-chlorobenzylsulfinyl)propanoic acid (pH 8.0, 22°C); 4.22 mM for alliin (pH 8.0, 22°C); 9.29 mM for (2R)-2-amino-3-(2-methylbenzylsulfinyl)propanoic acid (pH 8.0, 22°C); 13.9 mM for methiin (pH 8.0, 22°C); 28.6 mM for (2R)-2-amino-3-(1-phenylethylsulfinyl)propanoic acid (pH 8.0, 22°C)
kcat: 1.75 s-1 for (2R)-2-amino-3-(phenethylsulfinyl)propanoic acid (pH 8.0, 22°C); 1.96 s-1 for propiin (pH 8.0, 22°C); 2.48 s-1 for (2R)-2-amino-3-(ethylsulfinyl)propanoic acid (pH 8.0, 22°C); 2.67 s-1 for (2R)-2-amino-3-(4-methylbenzylsulfinyl)propanoic acid (pH 8.0, 22°C); 4.2 s-1 for 2-hydroxyethiin (pH 8.0, 22°C); 4.47 s-1 for petiveriin (pH 8.0, 22°C); 6.48 s-1 for (2R)-2-amino-3-(phenylsulfinyl)propanoic acid (pH 8.0, 22°C); 8.18 s-1 for (2R)-2-amino-3-(1-phenylethylsulfinyl)propanoic acid (pH 8.0, 22°C); 10.65 s-1 for (2R)-2-amino-3-(4-chlorobenzylsulfinyl)propanoic acid (pH 8.0, 22°C); 14.33 s-1 for (2R)-2-amino-3-(2-methylbenzylsulfinyl)propanoic acid (pH 8.0, 22°C); 15.1 s-1 for methiin (pH 8.0, 22°C); 20.67 s-1 for alliin (pH 8.0, 22°C)
kcat/KM: 1.09 mM-1 s-1 for methiin (pH 8.0, 22°C); 2.49 mM-1 s-1 for (2R)-2-amino-3-(1-phenylethylsulfinyl)propanoic acid (pH 8.0, 22°C); 13.4 mM-1 s-1 for (2R)-2-amino-3-(2-methylbenzylsulfinyl)propanoic acid (pH 8.0, 22°C); 28.9 mM-1 s-1 for (2R)-2-amino-3-(phenylsulfinyl)propanoic acid (pH 8.0, 22°C); 32.3 mM-1 s-1 for (2R)-2-amino-3-(4-methylbenzylsulfinyl)propanoic acid (pH 8.0, 22°C); 42.8 mM-1 s-1 for alliin (pH 8.0, 22°C); 44 mM-1 s-1 for (2R)-2-amino-3-(4-chlorobenzylsulfinyl)propanoic acid (pH 8.0, 22°C); 65.7 mM-1 s-1 for (2R)-2-amino-3-(ethylsulfinyl)propanoic acid (pH 8.0, 22°C); 66.5 mM-1 s-1 for (2R)-2-amino-3-(phenethylsulfinyl)propanoic acid (pH 8.0, 22°C); 68.8 mM-1 s-1 for propiin (pH 8.0, 22°C); 73.4 mM-1 s-1 for 2-hydroxyethiin (pH 8.0, 22°C); 100 mM-1 s-1 for petiveriin (pH 8.0, 22°C)
Specific activity: 6.42 µmol/min/mg
Localisation: vacuole (compartmentalized in plant cell vacuoles, while its substrates, S-alk(en)yl-L-Cys sulfoxides, are located in the cytoplasm)
Source tissue: root
Subunits: pentamer (SDS-PAGE, two alpha-subunits (68.1 kDa each), one beta-subunit (56.0 kDa), one gamma-subunit (24.8 kDa), and one delta-subunit (13.9 kDa). The two alpha-subunits are connected by a disulfide bridge, and both alpha- and beta-subunits are glycosylated)
Molecular weight: 145100 Da (gel-filtration chromatography); 218700 Da (SDS-PAGE, this is approximately 75000 Da higher than the molecular mass estimates of the alliinase molecule as measured by gel-filtration chromatography)
pH optimum: 8
pH range: 4-11
Temperature optimum: 52 °C (with the most preferred substrate petiveriin, Petiveria alliacea alliinase shows 80% higher activity at 37°C and 100% higher activity at 52°C than at ambient temperature (25°C). Even at 67°C, alliinase activity is still 19% higher than that observed at room temperature, indicating that the alliinase retains significant functionality over a broad range of temperature and possesses a high overall intrinsic thermal stability)
Temperature range: 84 °C
pI: 4.78 (chromatofocusing)
pH stability: 5-10 (detectable activity)
Thermal stability: 4-52 °C (alliinase activity increases with increasing temperature over a range of 4.0°C to 52°C. At 67°C, enzyme activity falls precipitously, and at 84°C, alliinase activity is completely lost, 10 min, pH 8.0)
Purification: precipitation with ammonium sulfate, ion-exchange, hydroxyapatite, and gel-filtration chromatographies in sequence
Names used: alliinase

Kucerova, P.; Kubec, R.; Simek, P.; Vaclavik, L.; Schraml, J. Allium discoloration: the precursor and formation of the red pigment in giant onion (Allium giganteum Regel) and some other subgenus Melanocrommyum species (2011), J. Agric. Food Chem., 59, 1821-1828.
Organisms: Allium giganteum, Allium giganteum Regel
Natural substrates and products: (S)-(2-pyrrolyl)cysteine -> 2-pyrrolesulfenic acid + 2-aminoacrylate (product: precursor of the orange-red pigment formed upon wounding. Two molecules of 2-pyrrolesulfenic acid give rise to highly reactive S-(2-pyrrolyl)2-pyrrolethiosulfinate which in turn converts into red 2,2'-epidithio-3,3'-dipyrrole (dipyrrolo[2,3-d:2',3'-e]-1,2-dithiin)) [Allium giganteum, Allium giganteum Regel]; methiin -> methanesulfenic acid + 2-aminoacrylate [Allium giganteum, Allium giganteum Regel]
Substrates and products: (S)-(2-pyrrolyl)cysteine S-oxide -> 2-pyrrolesulfenic acid + 2-aminoacrylate (product: precursor of the orange-red pigment formed upon wounding. Two molecules of 2-pyrrolesulfenic acid give rise to highly reactive S-(2-pyrrolyl)2-pyrrolethiosulfinate which in turn converts into red 2,2'-epidithio-3,3'-dipyrrole (dipyrrolo[2,3-d:2',3'-e]-1,2-dithiin)) [Allium giganteum, Allium giganteum Regel]; (S)-(3-pyrrolyl)cysteine S-oxide -> 3-pyrrolesulfenic acid + 2-aminoacrylate [Allium giganteum, Allium giganteum Regel]; methiin -> methanesulfenic acid + 2-aminoacrylate (i.e. (SS,RC)-Smethylcysteine S-oxide) [Allium giganteum, Allium giganteum Regel]
Names used: C-S lyase [Allium giganteum]

Kubec, R.; Krejcova, P.; Simek, P.; Vaclavik, L.; Hajslova, J.; Schraml, J. Precursors and formation of pyrithione and other pyridyl-containing sulfur compounds in drumstick onion, Allium stipitatum (2011), J. Agric. Food Chem., 59, 5763-5770.
Organisms: Allium stipitatum
Natural substrates and products: (R)-S-(2-pyridyl)cysteine N-oxide -> 2-sulfanylpyridine N-oxide + 2-aminoacrylate (product: 2-sulfanylpyridine N-oxide can spontaneously rearrange into tautomeric and more stable N-hydroxypyridine-(1H)-thione, which can be transformed to 2-(methyldithio)pyridine N-oxide, 2-[(methylthio)methyldithio]pyridine N-oxide, di(2-pyridyl) disulfide N-oxide, and di(2-pyridyl) disulfide N,N'-dioxide); methiin -> methanesulfenic acid + 2-aminoacrylate; S-(methylthiomethyl)cysteine 4-oxide -> (methylthio)methane-sulfenic acid + 2-aminoacrylate (i.e. marasmin)
Source tissue: bulb

Appel, E.; Rabinkov, A.; Neeman, M.; Kohen, F.; Mirelman, D. Conjugates of daidzein-alliinase as a targeted pro-drug enzyme system against ovarian carcinoma (2011), J. Drug Target., 19, 326-335.
Organisms: Allium cepa
Source tissue: clove
Application: medicine (a chemical conjugate between daidzein and the enzyme alliinase specifically binds to ovarian cancer cells and upon addition of the prodrug alliin, effectively produces cytotoxic allicin molecules which kill the cancer cells. Tumors show a five fold higher uptake as compared to other tissues. Treatment of tumor bearing mice with daidzein-alliinase and alliin effectively attenuates tumor progression during the first 12 days while a 5-fold increase in bioluminescence is detected in placebo-treated animals. Autopsy revealed only small individual foci of luminescence at the site of tumor cells inoculation. Histological examination of organs and tissues did not reveal any additional foci of carcinoma or signs of toxicity)

Yutani, M.; Taniguchi, H.; Borjihan, H.; Ogita, A.; Fujita, K.; Tanaka, T. Alliinase from Ensifer adhaerens and its use for generation of fungicidal activity (2011), AMB Express, 1, 2-2.
Organisms: Ensifer adhaerens, Ensifer adhaerens FERM P-19486
Protein: isolated from a soil sample [Ensifer adhaerens, Ensifer adhaerens FERM P-19486]
Natural substrates and products: (-)-alliin -> allicin + pyruvic acid + NH3 (i.e. (-)-S-allyl-L-cysteine sulfoxide, the enzyme is more selectively for (-)-alliin than for (+)-alliin, the enzyme can selectively decompose (-)-alliin, whereas the level of (+)-alliin remains unchanged at least during 30-min incubation) [Ensifer adhaerens]
Substrates and products: (+)-alliin -> allicin + pyruvic acid + NH3 (i.e. (+)-S-allyl-L-cysteine sulfoxide, low activity, the enzyme is more selectively for (-)-alliin than for (+)-alliin, a naturally occurring substrate for plant alliinase) [Ensifer adhaerens]; (+/-)-alliin -> allicin + pyruvic acid + NH3 (i.e. (+/-)-S-allyl-L-cysteine sulfoxide, the enzyme is more selectively for (-)-alliin than for (+)-alliin, a naturally occurring substrate for plant alliinase) [Ensifer adhaerens, Ensifer adhaerens FERM P-19486]; (+/-)-S-methyl-L-cysteine sulfoxide -> ? (high activity) [Ensifer adhaerens]; (-)-alliin -> allicin + pyruvic acid + NH3 (i.e. (-)-S-allyl-L-cysteine sulfoxide, best substrate, the enzyme is more selectively for (-)-alliin than for (+)-alliin, a naturally occurring substrate for plant alliinase) [Ensifer adhaerens]; L-cysteine -> ? (very low activity) [Ensifer adhaerens, Ensifer adhaerens FERM P-19486]; substrate specificity, overview. The C-S lyase activity is also detected with this bacterial enzyme when S-alkyl-L-cysteine is used as a substrate, though such a lyase activity is absolutely absent in alliinase of plant origin, cf. EC 4.4.1.6 [Ensifer adhaerens, Ensifer adhaerens FERM P-19486]; S-allyl-L-cysteine -> ? (high activity) [Ensifer adhaerens]; S-ethyl-L-cysteine -> ? [Ensifer adhaerens, Ensifer adhaerens FERM P-19486]; S-methyl-L-cysteine -> ? (low activity) [Ensifer adhaerens, Ensifer adhaerens FERM P-19486]
Cofactors: pyridoxal 5'-phosphate (activity of P-19486 alliinase in the absence of cofactor is 14.3% of that detected in the presence of 0.020 mM cofactor) [Ensifer adhaerens]
KM: 1 mM for (-)-alliin (about, below, pH 7.0, 30°C) [Ensifer adhaerens]; 2.3 mM for (+/-)-alliin (pH 7.0, 30°C) [Ensifer adhaerens]; 5.7 mM for (+)-alliin (pH 7.0, 30°C) [Ensifer adhaerens]
Specific activity: 90 µmol/min/mg (purified enzyme, pH 7.0, 30°C, after gel filtration step) [Ensifer adhaerens]; 102.5 µmol/min/mg (purified enzyme, pH 7.0, 30°C, after second anion exchange chromatography step) [Ensifer adhaerens]
Function: physiological function (the enzyme generates a fungicidal activity against Saccharomyces cerevisiae strain W303-1A in a time- and a dose-dependent fashion using alliin as a stable precursor, overview) [Ensifer adhaerens]
Subunits: homodimer (2 * 48000, SDS-PAGE) [Ensifer adhaerens]
Molecular weight: 48000 Da (2 * 48000, SDS-PAGE) [Ensifer adhaerens]; 96000 Da (gel filtration) [Ensifer adhaerens]
pH optimum: 8 [Ensifer adhaerens]
pH range: 5.5-10.5 (activity range, profile overview) [Ensifer adhaerens]
Temperature optimum: 60 °C [Ensifer adhaerens]
pH stability: 5.5-10.5 (purified enzyme, 4°C, completely stable at pH 7.0-9.0, about 50% of maximal activity at pH 5.5 and pH 10.5) [Ensifer adhaerens]
Thermal stability: 20 °C (purified native enzyme, loss of 42% activity within 30 min) [Ensifer adhaerens]; 40-50 °C (purified native enzyme, loss of 50% activity within 30 min, 40% activity remianing after 30 min at 50°C) [Ensifer adhaerens]
Storage: -20°C - 4°C, purified native enzyme, completely stable for at least 1 week [Ensifer adhaerens]
Purification: native enzyme 300fold to homogeneity by anion exchange, hydrophobic interaction, and aminohexyl affinity chromatography, followed by another different step of anion exchange chromatography and gel filtration [Ensifer adhaerens]
Application: general properties and evaluation of its application in on-site production of allicin-dependent fungicidal activity [Ensifer adhaerens]
Names used: alliinase [Ensifer adhaerens]; P-19486 alliinase [Ensifer adhaerens]